MNXR178818: Proton (H+) P-type ATPase (uptake, periplasm)

Reaction: PMF [side 1] + H(+) [side 1] + ADP [side 1] + phosphate [side 1] = PMF [side 2] + ATP [side 1] + H2O [side 1]
Mass and charge balanced. Transport between compartments.
Compounds:
- PMF (MNXM01; mnx:PMF), H, charge 1, SMILES [H+]
- H(+) (MNXM1; mnx:PROTON), H, charge 1, SMILES [H+]
- ADP (MNXM40333; chebi:456216), C10H12N5O10P2, charge -3, SMILES NC1=NC=NC2=C1N=CN2[C@@H]1O[C@H](COP(=O)([O-])OP(=O)([O-])[O-])[C@@H](O)[C@H]1O
- phosphate (MNXM9; chebi:43474), HO4P, charge -2, SMILES [H]OP(=O)([O-])[O-]
- ATP (MNXM3; chebi:30616), C10H12N5O13P3, charge -4, SMILES NC1=NC=NC2=C1N=CN2[C@@H]1O[C@H](COP(=O)([O-])OP(=O)([O-])OP(=O)([O-])[O-])[C@@H](O)[C@H]1O
- H2O (WATER; mnx:WATER), H2O, charge 0, SMILES [H]O[H]

The same reaction in each source database:
- BiGG Htabcpp (Proton (H+) P-type ATPase (uptake, periplasm)): ADP C10H12N5O10P2 [cytosol] + 2 H+ [cytosol] + Phosphate [cytosol] = ATP C10H12N5O13P3 [cytosol] + H2O H2O [cytosol] + H+ [periplasm]
- ModelSEED rxn29496 (TRANS-RXNAVI-26452.ce): H2O [inside] + ATP [inside] + H+ [outside] = ADP [inside] + Phosphate [inside] + 2 H+ [inside]
